Compound: Coryneine
KEGG compound C17486

[Properties]
- Formula: C11H18NO2
- Exact mass: 196.1338
- Mol weight: 196.2661

[Cross-references]
- CAS: 7224-66-0
- PubChem: 96023832
- ChEBI: 81125
- NIKKAJI: J14.744C
